LINC00597 (Homo sapiens): relations recorded in Comparative Toxicogenomics Database
This database curates links between chemicals and genes. Its gene-to-gene pairs are inferred by rule, often only because both genes are linked to the same chemical, so the cited papers may not show a direct effect.

LINC00597 has its expression controlled by INS [PMID 28628672]; NOG [PMID 27188386].
LINC00597 is affected by 3-isobutyl-1-methyl-7H-xanthine [PMID 28628672]; 4,4'-sulfonyldiphenol [PMID 28628672]; benzo[a]pyrene [PMID 27901495]; bisphenol A [PMID 28628672, 31715268]; copper(II) sulfate [PMID 19549813]; dexamethasone [PMID 28628672]; dorsomorphin [PMID 27188386]; indometacin [PMID 28628672]; irinotecan [PMID 18927307]; paracetamol [PMID 21420995]; phenylmercury acetate [PMID 26272509, 27188386]; quinolin-8-ol [PMID 21632981]; silicon dioxide [PMID 25895662]; trichostatin A [PMID 26705709]; valproic acid [PMID 23179753, 26272509, 26705709, 27188386]; vorinostat [PMID 27188386].